# C1b-C2b:*-*:C1a+C1y-C1a+C2y; C1y-C2y:*-*:C1b+C1y+C1y-C2b+C1y+C1y
KEGG reaction class RC01650 (atom-type changes at the reaction centre, the different atoms and the matched atoms)

Substrate-product pairs
- 1,2-Dihydrovomilenine / 17-O-Acetylnorajmaline

Reactions
- 17-O-Acetylnorajmaline + NADP+ <=> 1,2-Dihydrovomilenine + NADPH + H+ (R05879)

Pathways
- Indole alkaloid biosynthesis (rn00901)
- Biosynthesis of secondary metabolites (rn01110)
